Estradiol (part 11 of 14)
Rattus norvegicus, Comparative Toxicogenomics Database, MeSH D004958

- [estradiol 3-benzoate co-treated with [Testosterone co-treated with Estradiol]] results in increased expression of S100A4 mRNA (PMID 32741896)
- [estradiol 3-benzoate co-treated with [Testosterone co-treated with Estradiol]] results in increased expression of S100A8 mRNA (PMID 32741896)
- Plant Preparations inhibits the reaction [Estradiol results in increased expression of S100A8 mRNA] (PMID 26945725)
- [estradiol 3-benzoate co-treated with [Testosterone co-treated with Estradiol]] results in increased expression of S100A9 mRNA (PMID 32741896)
- Plant Preparations inhibits the reaction [Estradiol results in increased expression of S100A9 mRNA] (PMID 26945725)
- [Estradiol co-treated with Plant Preparations] results in increased expression of S100G mRNA (PMID 26945725)
- Fulvestrant inhibits the reaction [Estradiol results in increased expression of S100G mRNA] (PMID 22062131)
- Fulvestrant inhibits the reaction [Estradiol results in increased expression of S100G protein] (PMID 22062131, 23211298)
- [Permethrin co-treated with Estradiol] results in increased expression of S100G mRNA (PMID 15599112)
- [Testosterone co-treated with Estradiol] results in increased expression of S100G mRNA (PMID 32741896)
- tetramethrin inhibits the reaction [Estradiol results in increased expression of S100G mRNA] (PMID 16326440)
- [Testosterone co-treated with Estradiol] results in increased expression of SAAL1 mRNA (PMID 32741896)
- [estradiol 3-benzoate co-treated with [Testosterone co-treated with Estradiol]] results in increased expression of SAMD9 mRNA (PMID 32741896)
- [estradiol 3-benzoate co-treated with [Testosterone co-treated with Estradiol]] results in increased expression of SAMSN1 mRNA (PMID 32741896)
- [estradiol 3-benzoate co-treated with [Testosterone co-treated with Estradiol]] results in increased expression of SAPCD2 mRNA (PMID 32741896)
- [bisphenol A co-treated with Estradiol] results in decreased expression of SARS1 mRNA (PMID 26496021)
- [bisphenol A co-treated with Estradiol] results in decreased expression of SATB1 mRNA (PMID 26496021)
- [bisphenol A co-treated with Estradiol] results in increased expression of SAXO2 mRNA (PMID 26496021)
- [estradiol 3-benzoate co-treated with [Testosterone co-treated with Estradiol]] results in increased expression of SCARA3 mRNA (PMID 32741896)
- [bisphenol A co-treated with Estradiol] results in increased expression of SCARB2 mRNA (PMID 26496021)
- [estradiol 3-benzoate co-treated with [Testosterone co-treated with Estradiol]] results in increased expression of SCART1 mRNA (PMID 32741896)
- [bisphenol A co-treated with Estradiol] results in decreased expression of SCFD1 mRNA (PMID 26496021)
- [estradiol 3-benzoate co-treated with [Testosterone co-treated with Estradiol]] results in increased expression of SCGB1A1 mRNA (PMID 32741896)
- [Estradiol co-treated with Plant Preparations] results in increased expression of SCGB1A1 mRNA (PMID 26945725)
- [bisphenol A co-treated with Estradiol] results in increased expression of SCGB3A1 mRNA (PMID 26496021)
- [Testosterone co-treated with Estradiol] results in increased expression of SCGB3A1 mRNA (PMID 32741896)
- [estradiol 3-benzoate co-treated with [Testosterone co-treated with Estradiol]] results in increased expression of SCIMP mRNA (PMID 32741896)
- [bisphenol A co-treated with Estradiol] results in increased expression of SCIN mRNA (PMID 26496021)
- [bisphenol A co-treated with Estradiol] results in increased expression of SCNN1B mRNA (PMID 26496021)
- [estradiol 3-benzoate co-treated with [Testosterone co-treated with Estradiol]] results in increased expression of SCPEP1 mRNA (PMID 32741896)
- [estradiol 3-benzoate co-treated with [Testosterone co-treated with Estradiol]] results in increased expression of SCT mRNA (PMID 32741896)
- [estradiol 3-benzoate co-treated with [Testosterone co-treated with Estradiol]] results in increased expression of SCTR mRNA (PMID 32741896)
- [bisphenol A co-treated with Estradiol] results in increased expression of SDC2 mRNA (PMID 26496021)
- [bisphenol A co-treated with Estradiol] results in increased expression of SDC3 mRNA (PMID 26496021)
- Dactinomycin inhibits the reaction [Estradiol results in increased expression of SDC3 mRNA] (PMID 11024013)
- [bisphenol A co-treated with Estradiol] results in increased expression of SDF4 mRNA (PMID 26496021)
- [bisphenol A co-treated with Estradiol] results in decreased expression of SEC11C mRNA (PMID 26496021)
- [bisphenol A co-treated with Estradiol] results in decreased expression of SEC22A mRNA (PMID 26496021)
- [bisphenol A co-treated with Estradiol] results in increased expression of SECISBP2L mRNA (PMID 26496021)
- [bisphenol A co-treated with Estradiol] results in decreased expression of SECTM1A mRNA (PMID 26496021)
- [bisphenol A co-treated with Estradiol] results in increased expression of SEL1L3 mRNA (PMID 26496021)
- [estradiol 3-benzoate co-treated with [Testosterone co-treated with Estradiol]] results in increased expression of SELE mRNA (PMID 32741896)
- [estradiol 3-benzoate co-treated with [Testosterone co-treated with Estradiol]] results in increased expression of SELENOP mRNA (PMID 32741896)
- [estradiol 3-benzoate co-treated with [Testosterone co-treated with Estradiol]] results in increased expression of SELL mRNA (PMID 32741896)
- Estradiol inhibits the reaction [Estrogens deficiency results in increased expression of SELP protein] (PMID 19553526)
- [Testosterone co-treated with Estradiol] results in decreased expression of SELP mRNA (PMID 32741896)
- [estradiol 3-benzoate co-treated with [Testosterone co-treated with Estradiol]] results in increased expression of SELPLG mRNA (PMID 32741896)
- [bisphenol A co-treated with Estradiol] results in increased expression of SEMA3C mRNA (PMID 26496021)
- [estradiol 3-benzoate co-treated with [Testosterone co-treated with Estradiol]] results in increased expression of SEMA4F mRNA (PMID 32741896)
- [estradiol 3-benzoate co-treated with [Testosterone co-treated with Estradiol]] results in increased expression of SEMA6B mRNA (PMID 32741896)
- [estradiol 3-benzoate co-treated with [Testosterone co-treated with Estradiol]] results in increased expression of SEPTIN1 mRNA (PMID 32741896)
- [estradiol 3-benzoate co-treated with [Testosterone co-treated with Estradiol]] results in increased expression of SEPTIN6 mRNA (PMID 32741896)
- [bisphenol A co-treated with Estradiol] results in decreased expression of SERF2 mRNA (PMID 26496021)
- [bisphenol A co-treated with Estradiol] results in decreased expression of SERINC4 mRNA (PMID 26496021)
- [bisphenol A co-treated with Estradiol] results in increased expression of SERPINA3N mRNA (PMID 26496021)
- [estradiol 3-benzoate co-treated with [Testosterone co-treated with Estradiol]] results in increased expression of SERPINA3N mRNA (PMID 32741896)
- [bisphenol A co-treated with Estradiol] results in increased expression of SERPINB1B mRNA (PMID 26496021)
- [estradiol 3-benzoate co-treated with [Testosterone co-treated with Estradiol]] results in increased expression of SERPING1 mRNA (PMID 32741896)
- [bisphenol A co-treated with Estradiol] results in decreased expression of SESN3 mRNA (PMID 26496021)
- [bisphenol A co-treated with Estradiol] results in increased expression of SETBP1 mRNA (PMID 26496021)
- [estradiol 3-benzoate co-treated with [Testosterone co-treated with Estradiol]] results in increased expression of SFRP4 mRNA (PMID 32741896)
- [estradiol 3-benzoate co-treated with [Testosterone co-treated with Estradiol]] results in decreased expression of SFT2D2 mRNA (PMID 32741896)
- [bisphenol A co-treated with Estradiol] results in decreased expression of SFXN2 mRNA (PMID 26496021)
- [bisphenol A co-treated with Estradiol] results in increased expression of SGK1 mRNA (PMID 26496021)
- [bisphenol A co-treated with Estradiol] results in increased expression of SGMS1 mRNA (PMID 26496021)
- [estradiol 3-benzoate co-treated with [Testosterone co-treated with Estradiol]] results in increased expression of SGO1 mRNA (PMID 32741896)
- [estradiol 3-benzoate co-treated with [Testosterone co-treated with Estradiol]] results in increased expression of SGO2 mRNA (PMID 32741896)
- [bisphenol A co-treated with Estradiol] results in increased expression of SGPP1 mRNA (PMID 26496021)
- [estradiol 3-benzoate co-treated with [Testosterone co-treated with Estradiol]] results in increased expression of SH2D1A mRNA (PMID 32741896)
- [estradiol 3-benzoate co-treated with [Testosterone co-treated with Estradiol]] results in increased expression of SH2D3C mRNA (PMID 32741896)
- [bisphenol A co-treated with Estradiol] results in increased expression of SH3BGRL2 mRNA (PMID 26496021)
- [estradiol 3-benzoate co-treated with [Testosterone co-treated with Estradiol]] results in decreased expression of SH3BP1 mRNA (PMID 32741896)
- [bisphenol A co-treated with Estradiol] results in increased expression of SH3GL2 mRNA (PMID 26496021)
- [bisphenol A co-treated with Estradiol] results in decreased expression of SH3RF1 mRNA (PMID 26496021)
- [estradiol 3-benzoate co-treated with [Testosterone co-treated with Estradiol]] results in increased expression of SHANK3 mRNA (PMID 32741896)
- [Estradiol co-treated with Progesterone co-treated with Methylnitrosourea] results in increased expression of SHC1 mRNA (PMID 22465879)
- [Estradiol co-treated with Progesterone co-treated with Methylnitrosourea] results in increased expression of SHC1 protein (PMID 22465879)
- [estradiol 3-benzoate co-treated with [Testosterone co-treated with Estradiol]] results in increased expression of SHCBP1 mRNA (PMID 32741896)
- [estradiol 3-benzoate co-treated with [Testosterone co-treated with Estradiol]] results in decreased expression of SHROOM1 mRNA (PMID 32741896)
- [bisphenol A co-treated with Estradiol] results in decreased expression of SHTN1 mRNA (PMID 26496021)
- [estradiol 3-benzoate co-treated with [Testosterone co-treated with Estradiol]] results in increased expression of SIGLEC1 mRNA (PMID 32741896)
- [Testosterone co-treated with Estradiol] results in increased expression of SIGLEC10 mRNA (PMID 32741896)
- [estradiol 3-benzoate co-treated with [Testosterone co-treated with Estradiol]] results in increased expression of SIGLEC5 mRNA (PMID 32741896)
- [estradiol 3-benzoate co-treated with [Testosterone co-treated with Estradiol]] results in increased expression of SIRPD mRNA (PMID 32741896)
- [estradiol 3-benzoate co-treated with [Testosterone co-treated with Estradiol]] results in increased expression of SIT1 mRNA (PMID 32741896)
- [bisphenol A co-treated with Estradiol] results in increased expression of SKINT8 mRNA (PMID 26496021)
- [estradiol 3-benzoate co-treated with [Testosterone co-treated with Estradiol]] results in increased expression of SLA mRNA (PMID 32741896)
- [estradiol 3-benzoate co-treated with [Testosterone co-treated with Estradiol]] results in increased expression of SLA2 mRNA (PMID 32741896)
- [estradiol 3-benzoate co-treated with [Testosterone co-treated with Estradiol]] results in increased expression of SLAMF7 mRNA (PMID 32741896)
- [estradiol 3-benzoate co-treated with [Testosterone co-treated with Estradiol]] results in increased expression of SLAMF8 mRNA (PMID 32741896)
- [estradiol 3-benzoate co-treated with [Testosterone co-treated with Estradiol]] results in increased expression of SLAMF9 mRNA (PMID 32741896)
- [estradiol 3-benzoate co-treated with [Testosterone co-treated with Estradiol]] results in increased expression of SLC11A1 mRNA (PMID 32741896)
- [bisphenol A co-treated with Estradiol] results in increased expression of SLC12A2 mRNA (PMID 26496021)
- [estradiol 3-benzoate co-treated with [Testosterone co-treated with Estradiol]] results in increased expression of SLC13A2 mRNA (PMID 32741896)
- [estradiol 3-benzoate co-treated with [Testosterone co-treated with Estradiol]] results in increased expression of SLC13A3 mRNA (PMID 32741896)
- [estradiol 3-benzoate co-treated with [Testosterone co-treated with Estradiol]] results in increased expression of SLC15A3 mRNA (PMID 32741896)
- [estradiol 3-benzoate co-treated with [Testosterone co-treated with Estradiol]] results in increased expression of SLC16A1 mRNA (PMID 32741896)
- [bisphenol A co-treated with Estradiol] results in increased expression of SLC16A14 mRNA (PMID 26496021)
- [bisphenol A co-treated with Estradiol] results in decreased expression of SLC16A4 mRNA (PMID 26496021)
- [bisphenol A co-treated with Estradiol] results in decreased expression of SLC16A7 mRNA (PMID 26496021)
- [bisphenol A co-treated with Estradiol] results in increased expression of SLC18A1 mRNA (PMID 26496021)
- [Testosterone co-treated with Estradiol] results in increased expression of SLC18A1 mRNA (PMID 32741896)
- Pertussis Toxin inhibits the reaction [Estradiol results in increased expression of SLC1A2 protein] (PMID 22645130)
- Estradiol inhibits the reaction [Excitatory Amino Acid Agonists results in decreased expression of SLC1A3 protein] (PMID 29425760)
- Estradiol inhibits the reaction [Manganese results in decreased expression of SLC1A3 mRNA] (PMID 19453300)
- Estradiol inhibits the reaction [Manganese results in decreased expression of SLC1A3 protein] (PMID 19453300)
- [bisphenol A co-treated with Estradiol] results in decreased expression of SLC1A4 mRNA (PMID 26496021)
- [bisphenol A co-treated with Estradiol] results in decreased expression of SLC22A17 mRNA (PMID 26496021)
- Estradiol affects the reaction [SLC22A2 protein results in increased uptake of Tetraethylammonium] (PMID 9830022)
- Estradiol inhibits the reaction [SLC22A3 protein results in increased transport of Histamine] (PMID 16928864)
- Estradiol inhibits the reaction [SLC22A3 protein results in increased uptake of Tetraethylammonium] (PMID 9830022)
- Progesterone inhibits the reaction [Estradiol results in increased expression of SLC24A3 mRNA] (PMID 21104767)
- [bisphenol A co-treated with Estradiol] results in decreased expression of SLC25A27 mRNA (PMID 26496021)
- [bisphenol A co-treated with Estradiol] results in decreased expression of SLC25A37 mRNA (PMID 26496021)
- [estradiol 3-benzoate co-treated with [Testosterone co-treated with Estradiol]] results in increased expression of SLC26A10 mRNA (PMID 32741896)
- [estradiol 3-benzoate co-treated with [Testosterone co-treated with Estradiol]] results in increased expression of SLC28A2 mRNA (PMID 32741896)
- [bisphenol A co-treated with Estradiol] results in increased expression of SLC28A3 mRNA (PMID 26496021)
- [estradiol 3-benzoate co-treated with [Testosterone co-treated with Estradiol]] results in increased expression of SLC2A6 mRNA (PMID 32741896)
- [bisphenol A co-treated with Estradiol] results in increased expression of SLC30A10 mRNA (PMID 26496021)
- [Testosterone co-treated with Estradiol] results in increased expression of SLC30A10 mRNA (PMID 32741896)
- [bisphenol A co-treated with Estradiol] results in decreased expression of SLC31A1 mRNA (PMID 26496021)
- [bisphenol A co-treated with Estradiol] results in decreased expression of SLC34A2 mRNA (PMID 26496021)
- [bisphenol A co-treated with Estradiol] results in decreased expression of SLC35B1 mRNA (PMID 26496021)
- [bisphenol A co-treated with Estradiol] results in increased expression of SLC35D2 mRNA (PMID 26496021)
- [Testosterone co-treated with Estradiol] results in decreased expression of SLC37A2 mRNA (PMID 32741896)
- [bisphenol A co-treated with Estradiol] results in decreased expression of SLC37A3 mRNA (PMID 26496021)
- [estradiol 3-benzoate co-treated with [Testosterone co-treated with Estradiol]] results in decreased expression of SLC38A11 mRNA (PMID 32741896)
- [estradiol 3-benzoate co-treated with [Testosterone co-treated with Estradiol]] results in increased expression of SLC38A5 mRNA (PMID 32741896)
- [bisphenol A co-treated with Estradiol] results in increased expression of SLC38A9 mRNA (PMID 26496021)
- [estradiol 3-benzoate co-treated with [Testosterone co-treated with Estradiol]] results in decreased expression of SLC39A10 mRNA (PMID 32741896)
- [bisphenol A co-treated with Estradiol] results in increased expression of SLC39A2 mRNA (PMID 26496021)
- [Testosterone co-treated with Estradiol] results in increased expression of SLC39A2 mRNA (PMID 32741896)
- [bisphenol A co-treated with Estradiol] results in decreased expression of SLC39A7 mRNA (PMID 26496021)
- [estradiol 3-benzoate co-treated with [Testosterone co-treated with Estradiol]] results in increased expression of SLC39A8 mRNA (PMID 32741896)
- [bisphenol A co-treated with Estradiol] results in increased expression of SLC40A1 mRNA (PMID 26496021)
- [bisphenol A co-treated with Estradiol] results in decreased expression of SLC41A2 mRNA (PMID 26496021)
- [bisphenol A co-treated with Estradiol] results in decreased expression of SLC46A1 mRNA (PMID 26496021)
- [estradiol 3-benzoate co-treated with [Testosterone co-treated with Estradiol]] results in increased expression of SLC47A1 mRNA (PMID 32741896)
- [estradiol 3-benzoate co-treated with [Testosterone co-treated with Estradiol]] results in increased expression of SLC4A4 mRNA (PMID 32741896)
- [bisphenol A co-treated with Estradiol] results in increased expression of SLC50A1 mRNA (PMID 26496021)
- [bisphenol A co-treated with Estradiol] results in increased expression of SLC52A3 mRNA (PMID 26496021)
- [bisphenol A co-treated with Estradiol] results in decreased expression of SLC5A3 mRNA (PMID 26496021)
- [Testosterone co-treated with Estradiol] results in increased expression of SLC5A8 mRNA (PMID 32741896)
- [estradiol 3-benzoate co-treated with [Testosterone co-treated with Estradiol]] results in increased expression of SLC6A12 mRNA (PMID 32741896)
- [estradiol 3-benzoate co-treated with [Testosterone co-treated with Estradiol]] results in increased expression of SLC6A14 mRNA (PMID 32741896)
- [bisphenol A co-treated with Estradiol] inhibits the reaction [SLC6A3 protein affects the export of Dopamine] (PMID 19479021)
- [Dichlorodiphenyl Dichloroethylene co-treated with Estradiol] promotes the reaction [SLC6A3 protein affects the export of Dopamine] (PMID 19479021)
- Estradiol affects the reaction [SLC6A3 protein affects the export of Dopamine] (PMID 19479021)
- [Estradiol co-treated with Fluoxetine] results in increased expression of SLC6A4 mRNA (PMID 21382399)
- [Estradiol co-treated with Sertraline] affects the expression of SLC6A4 mRNA (PMID 18650020)
- Estradiol promotes the reaction [Sertraline results in increased expression of SLC6A4 mRNA] (PMID 18650020)
- [estradiol 3-benzoate co-treated with [Testosterone co-treated with Estradiol]] results in increased expression of SLC6A6 mRNA (PMID 32741896)
- [bisphenol A co-treated with Estradiol] results in increased expression of SLC7A11 mRNA (PMID 26496021)
- [estradiol 3-benzoate co-treated with [Testosterone co-treated with Estradiol]] results in increased expression of SLC7A7 mRNA (PMID 32741896)
- 2-(2-amino-3-methoxyphenyl)-4H-1-benzopyran-4-one inhibits the reaction [Estradiol results in increased activity of SLC9A1 protein] (PMID 19111554)
- [bisphenol A co-treated with Estradiol] results in increased expression of SLC9A2 mRNA (PMID 26496021)
- [estradiol 3-benzoate co-treated with [Testosterone co-treated with Estradiol]] results in increased expression of SLFN1 mRNA (PMID 32741896)
- [estradiol 3-benzoate co-treated with [Testosterone co-treated with Estradiol]] results in increased expression of SLFN13 mRNA (PMID 32741896)
- [estradiol 3-benzoate co-treated with [Testosterone co-treated with Estradiol]] results in increased expression of SLFN4 mRNA (PMID 32741896)
- [estradiol 3-benzoate co-treated with [Testosterone co-treated with Estradiol]] results in increased expression of SLIT1 mRNA (PMID 32741896)
- [estradiol 3-benzoate co-treated with [Testosterone co-treated with Estradiol]] results in increased expression of SLPI-PS1 mRNA (PMID 32741896)
- [bisphenol A co-treated with Estradiol] results in decreased expression of SMARCD2 mRNA (PMID 26496021)
- [bisphenol A co-treated with Estradiol] results in increased expression of SMCO4 mRNA (PMID 26496021)
- [bisphenol A co-treated with Estradiol] results in increased expression of SMIM38 mRNA (PMID 26496021)
- [estradiol 3-benzoate co-treated with [Testosterone co-treated with Estradiol]] results in increased expression of SMIM5 mRNA (PMID 32741896)
- [bisphenol A co-treated with Estradiol] results in decreased expression of SMOC1 mRNA (PMID 26496021)
- [bisphenol A co-treated with Estradiol] results in increased expression of SMPD3 mRNA (PMID 26496021)
- [estradiol 3-benzoate co-treated with [Testosterone co-treated with Estradiol]] results in increased expression of SMPDL3A mRNA (PMID 32741896)
- [bisphenol A co-treated with Estradiol] results in decreased expression of SMURF1 mRNA (PMID 26496021)
- [bisphenol A co-treated with Estradiol] results in decreased expression of SMYD2 mRNA (PMID 26496021)
- [Testosterone co-treated with Estradiol] results in increased expression of SNCA mRNA (PMID 32741896)
- [bisphenol A co-treated with Estradiol] results in decreased expression of SNTB1 mRNA (PMID 26496021)
- [bisphenol A co-treated with Estradiol] results in decreased expression of SNTG1 mRNA (PMID 26496021)
- [estradiol 3-benzoate co-treated with [Testosterone co-treated with Estradiol]] results in decreased expression of SNTG1 mRNA (PMID 32741896)
- [bisphenol A co-treated with Estradiol] results in increased expression of SNX10 mRNA (PMID 26496021)
- [estradiol 3-benzoate co-treated with [Testosterone co-treated with Estradiol]] results in increased expression of SNX10 mRNA (PMID 32741896)
- [bisphenol A co-treated with Estradiol] results in increased expression of SNX24 mRNA (PMID 26496021)
- [bisphenol A co-treated with Estradiol] results in increased expression of SNX7 mRNA (PMID 26496021)
- [bisphenol A co-treated with Estradiol] results in increased expression of SOAT1 mRNA (PMID 26496021)
- [estradiol 3-benzoate co-treated with [Testosterone co-treated with Estradiol]] results in increased expression of SOCS3 mRNA (PMID 32741896)
- Estradiol promotes the reaction [Sulpiride results in increased expression of SOCS3 mRNA] (PMID 18162529)
- Estradiol affects the reaction [Paraquat affects the expression of SOD1 protein] (PMID 31715309)
- Estradiol inhibits the reaction [Dimethylnitrosamine results in decreased expression of SOD1 protein] (PMID 14659978)
- [Progesterone co-treated with Estradiol] results in increased activity of SOD1 protein (PMID 15820610)
- Tamoxifen inhibits the reaction [Estradiol results in increased activity of SOD1 protein] (PMID 21966433)
- 1,3-bis(4-hydroxyphenyl)-4-methyl-5-(4-(2-piperidinylethoxy)phenol)-1H-pyrazole inhibits the reaction [Estradiol inhibits the reaction [[Oxygen deficiency co-treated with Oxygen] results in decreased activity of SOD2 protein]] (PMID 24465521)
- 4-(2-phenyl-5,7-bis(trifluoromethyl)pyrazolo(1,5-a)pyrimidin-3-yl)phenol inhibits the reaction [Estradiol inhibits the reaction [[Oxygen deficiency co-treated with Oxygen] results in decreased activity of SOD2 protein]] (PMID 24465521)
- [bisphenol A co-treated with Estradiol] results in decreased expression of SOD2 mRNA (PMID 26496021)
- Estradiol inhibits the reaction [[Oxygen deficiency co-treated with Oxygen] results in decreased activity of SOD2 protein] (PMID 24465521)
- Estradiol results in increased expression of and results in increased activity of SOD2 protein (PMID 12816884)
- Fulvestrant inhibits the reaction [Estradiol results in increased expression of SOD2 mRNA] (PMID 12816884)
- [Medroxyprogesterone Acetate co-treated with Estradiol] affects the expression of SOD2 (PMID 21159850)
- Progesterone inhibits the reaction [Estradiol results in increased expression of SOD2 mRNA] (PMID 16195479)
- SOD2 protein affects the susceptibility to Estradiol (PMID 21484412)
- Tamoxifen inhibits the reaction [Estradiol results in increased activity of SOD2 protein] (PMID 21966433)
- Ascorbic Acid inhibits the reaction [Estradiol results in decreased activity of SOD3 protein] (PMID 23027624)
- Ascorbic Acid inhibits the reaction [Estradiol results in decreased expression of SOD3 mRNA] (PMID 23027624)
- Ascorbic Acid inhibits the reaction [Estradiol results in decreased expression of SOD3 protein] (PMID 23027624)
- Butylated Hydroxyanisole inhibits the reaction [Estradiol results in decreased activity of SOD3 protein] (PMID 23027624)
- Butylated Hydroxyanisole inhibits the reaction [Estradiol results in decreased expression of SOD3 mRNA] (PMID 23027624)
- Butylated Hydroxyanisole inhibits the reaction [Estradiol results in decreased expression of SOD3 protein] (PMID 23027624)
- Estradiol results in increased expression of and results in increased activity of SOD3 protein (PMID 12816884)
- Fulvestrant inhibits the reaction [Estradiol results in increased expression of SOD3 mRNA] (PMID 12816884)
- Progesterone inhibits the reaction [Estradiol results in increased expression of SOD3 mRNA] (PMID 16195479)
- Resveratrol inhibits the reaction [Estradiol results in decreased expression of SOD3 mRNA] (PMID 24894866)
- Resveratrol inhibits the reaction [Estradiol results in decreased expression of SOD3 protein] (PMID 24894866)
- [bisphenol A co-treated with Estradiol] results in decreased expression of SORBS1 mRNA (PMID 26496021)
- [bisphenol A co-treated with Estradiol] results in decreased expression of SORD mRNA (PMID 26496021)
- [Estradiol co-treated with Progesterone co-treated with Methylnitrosourea] results in increased expression of SOS1 mRNA (PMID 22465879)
- [estradiol 3-benzoate co-treated with [Testosterone co-treated with Estradiol]] results in increased expression of SOX18 mRNA (PMID 32741896)
- [estradiol 3-benzoate co-treated with [Testosterone co-treated with Estradiol]] results in increased expression of SPAG5 mRNA (PMID 32741896)
- [bisphenol A co-treated with Estradiol] results in decreased expression of SPART mRNA (PMID 26496021)
- [Testosterone co-treated with Estradiol] results in increased expression of SPEF2 mRNA (PMID 32741896)
- [estradiol 3-benzoate co-treated with [Testosterone co-treated with Estradiol]] results in increased expression of SPHKAP mRNA (PMID 32741896)
- [estradiol 3-benzoate co-treated with [Testosterone co-treated with Estradiol]] results in increased expression of SPI1 mRNA (PMID 32741896)
- [estradiol 3-benzoate co-treated with [Testosterone co-treated with Estradiol]] results in increased expression of SPIB mRNA (PMID 32741896)
- [bisphenol A co-treated with Estradiol] results in increased expression of SPIN2BL1 mRNA (PMID 26496021)
- [bisphenol A co-treated with Estradiol] results in decreased expression of SPINK5 mRNA (PMID 26496021)
- [estradiol 3-benzoate co-treated with [Testosterone co-treated with Estradiol]] results in decreased expression of SPINK5 mRNA (PMID 32741896)
- [bisphenol A co-treated with Estradiol] results in increased expression of SPINT3 mRNA (PMID 26496021)
- [bisphenol A co-treated with Estradiol] results in decreased expression of SPIRE1 mRNA (PMID 26496021)
- [bisphenol A co-treated with Estradiol] results in increased expression of SPMIP7 mRNA (PMID 26496021)
- Estradiol inhibits the reaction [Paraquat results in decreased expression of SPN protein] (PMID 31715309)
- [bisphenol A co-treated with Estradiol] results in decreased expression of SPO11 mRNA (PMID 26496021)
- [estradiol 3-benzoate co-treated with [Testosterone co-treated with Estradiol]] results in increased expression of SPON1 mRNA (PMID 32741896)
- [estradiol 3-benzoate co-treated with [Testosterone co-treated with Estradiol]] results in increased expression of SPP1 mRNA (PMID 32741896)
- [estradiol 3-benzoate co-treated with [Testosterone co-treated with Estradiol]] results in increased expression of SPRR1A mRNA (PMID 32741896)
- [estradiol 3-benzoate co-treated with [Testosterone co-treated with Estradiol]] results in increased expression of SPRR2D mRNA (PMID 32741896)
- [bisphenol A co-treated with Estradiol] results in decreased expression of SPTB mRNA (PMID 26496021)
- [estradiol 3-benzoate co-treated with [Testosterone co-treated with Estradiol]] results in decreased expression of SPTB mRNA (PMID 32741896)
- [bisphenol A co-treated with Estradiol] results in increased expression of SPX mRNA (PMID 26496021)
- [Testosterone co-treated with Estradiol] results in increased expression of SPX mRNA (PMID 32741896)
- [bisphenol A co-treated with Estradiol] results in increased expression of SRGAP1 mRNA (PMID 26496021)
- [estradiol 3-benzoate co-treated with [Testosterone co-treated with Estradiol]] results in increased expression of SRGN mRNA (PMID 32741896)
- [estradiol 3-benzoate co-treated with [Testosterone co-treated with Estradiol]] results in increased expression of SRMS mRNA (PMID 32741896)
- [bisphenol A co-treated with Estradiol] results in decreased expression of SRP9 mRNA (PMID 26496021)
- [estradiol 3-benzoate co-treated with [Testosterone co-treated with Estradiol]] results in increased expression of SRPK3 mRNA (PMID 32741896)
- Estradiol inhibits the reaction [Estrogens deficiency results in increased expression of SRSF7 mRNA] (PMID 30565903)
- [estradiol 3-benzoate co-treated with [Testosterone co-treated with Estradiol]] results in increased expression of SRXN1 mRNA (PMID 32741896)
- [bisphenol A co-treated with Estradiol] results in decreased expression of SSBP2 mRNA (PMID 26496021)
- [estradiol 3-benzoate co-treated with [Testosterone co-treated with Estradiol]] results in increased expression of ST18 mRNA (PMID 32741896)
- [estradiol 3-benzoate co-treated with [Testosterone co-treated with Estradiol]] results in increased expression of ST3GAL1 mRNA (PMID 32741896)
- [estradiol 3-benzoate co-treated with [Testosterone co-treated with Estradiol]] results in increased expression of ST8SIA4 mRNA (PMID 32741896)
- [estradiol 3-benzoate co-treated with [Testosterone co-treated with Estradiol]] results in increased expression of STAB1 mRNA (PMID 32741896)
